Betaine
Rattus norvegicus, Comparative Toxicogenomics Database, MeSH D001622

Betaine results in decreased expression of mRNA:
- Adss2, Ahcy, Akr1b1, Apex1, Cab39l, Ccnb2, Cd44, Cdc42ep2, Cdh13, Cks1b, Cotl1, Cxcl16, Dapk1, Ect2, Elf3, Fxyd2, H2az1, Hip1, Hmgb2, Irx4, Khdrbs3, Kif22, Lars1, Lin9, Mcm3, Mcm4, Mcm7, Mthfd1l, Mthfd2, Nckipsd, Ndrg4, Nupr1, Pctp, Pola2, Pole2, Ptgs1, Ranbp3l, Rrm2, Scd, Serinc2, Serpina3n, Slc6a9, Snx10, Spc25, Ssr4, Stmn1, Stxbp1, Trib2, Upk3bl1, Wnk4, Ybx2 (PMID 26391144)

Betaine results in increased expression of mRNA:
- Abi3bp, Akip1, Bhlhe40, Casp1, Cfap263, Ccl5, Ccl6, Ces1d, Ckb, Cox8b, Cysltr1, Dlx2, Eef2k, Egr1, Emc9, Ephb6, Flrt3, Gpcpd1, Id2, Jun, Kif1b, Klf10, Krt2, Nbl1, Pcp4, Prss23, Rgs2, Sectm1a, Slc16a6, Sostdc1, Tgfb2 (PMID 26391144)

Betaine results in increased expression of protein:
- Bcl2 (PMID 25080425)
- Krt2 (PMID 26391144)

Betaine results in decreased expression of protein:
- Bax (PMID 25080425)

Betaine results in decreased expression of mRNA alternative form:
- Fxyd2 (PMID 26391144)

Interactions in context:
- [Choline co-treated with Betaine co-treated with Vitamin B 12 co-treated with Folic Acid co-treated with Dietary Fats co-treated with Dietary Sucrose] results in increased expression of ACACA mRNA (PMID 22648174)
- Betaine inhibits the reaction [amyloid beta-protein (1-42) results in increased expression of ACSL4 mRNA] (PMID 38108610)
- Betaine inhibits the reaction [amyloid beta-protein (1-42) results in increased expression of ACSL4 protein] (PMID 38108610)
- Betaine inhibits the reaction [Doxorubicin results in increased expression of ACTA2 mRNA] (PMID 37840533, 38651543)
- [Methionine co-treated with Betaine co-treated with Choline co-treated with Folic Acid] inhibits the reaction [Carbon Tetrachloride results in increased expression of ACTA2 mRNA] (PMID 39736447)
- Betaine inhibits the reaction [Doxorubicin results in decreased expression of ALB protein] (PMID 37840533)
- [Methionine co-treated with Betaine co-treated with Choline co-treated with Folic Acid] inhibits the reaction [Carbon Tetrachloride results in increased expression of BAX mRNA] (PMID 39736447)
- [Methionine co-treated with Betaine co-treated with Choline co-treated with Folic Acid] inhibits the reaction [Carbon Tetrachloride results in decreased expression of BCL2 protein] (PMID 39736447)
- Betaine inhibits the reaction [Cadmium Chloride results in increased activity of CASP3 protein] (PMID 24632105)
- [Methionine co-treated with Betaine co-treated with Choline co-treated with Folic Acid] inhibits the reaction [Carbon Tetrachloride results in increased expression of CASP3 mRNA] (PMID 39736447)
- Betaine inhibits the reaction [Cadmium Chloride results in decreased activity of CAT protein] (PMID 24632105)
- Betaine inhibits the reaction [Carbon Tetrachloride results in increased activity of CAT protein] (PMID 12893363)
- Betaine inhibits the reaction [Doxorubicin results in decreased activity of CAT protein] (PMID 37840533, 38651543)
- Betaine inhibits the reaction [Methomyl results in decreased expression of CAT protein] (PMID 39742927)
- [Methionine co-treated with Betaine co-treated with Choline co-treated with Folic Acid] inhibits the reaction [Carbon Tetrachloride results in decreased activity of CAT protein] (PMID 39736447)
- [Choline co-treated with Betaine co-treated with Vitamin B 12 co-treated with Folic Acid co-treated with Dietary Fats co-treated with Dietary Sucrose] results in decreased expression of CCL2 mRNA (PMID 22648174)
- Betaine promotes the reaction [Diethylnitrosamine results in decreased expression of CDKN2A mRNA] (PMID 19642983)
- Betaine inhibits the reaction [Methomyl results in increased expression of CKM protein] (PMID 39742927)
- [Methionine co-treated with Betaine co-treated with Choline co-treated with Folic Acid] inhibits the reaction [Carbon Tetrachloride results in increased expression of COL1A1 mRNA] (PMID 39736447)
- [Methionine co-treated with Betaine co-treated with Choline co-treated with Folic Acid] inhibits the reaction [Carbon Tetrachloride results in increased expression of COL1A1 protein] (PMID 39736447)
- [Methionine co-treated with Betaine co-treated with Choline co-treated with Folic Acid] inhibits the reaction [Carbon Tetrachloride results in increased expression of DNMT1 protein] (PMID 39736447)
- [Methionine co-treated with Betaine co-treated with Choline co-treated with Folic Acid] inhibits the reaction [Carbon Tetrachloride results in increased expression of EGFR mRNA] (PMID 39736447)
- [Choline co-treated with Betaine co-treated with Vitamin B 12 co-treated with Folic Acid] affects the reaction [[Dietary Fats co-treated with Dietary Sucrose] affects the methylation of FASN promoter] (PMID 22648174)
- [Methionine co-treated with Betaine co-treated with Choline co-treated with Folic Acid] inhibits the reaction [Carbon Tetrachloride results in increased expression of FN1 mRNA] (PMID 39736447)
- Betaine inhibits the reaction [Isoproterenol results in decreased activity of GAL protein] (PMID 19294532)
- Betaine inhibits the reaction [Isoproterenol results in increased activity of GAL protein] (PMID 19294532)
- [Methionine co-treated with Betaine co-treated with Choline co-treated with Folic Acid] inhibits the reaction [Carbon Tetrachloride results in increased expression of GPT protein] (PMID 39736447)
- Betaine inhibits the reaction [amyloid beta-protein (1-42) results in decreased expression of GPX4 mRNA] (PMID 38108610)
- Betaine inhibits the reaction [amyloid beta-protein (1-42) results in decreased expression of GPX4 protein] (PMID 38108610)
- Betaine inhibits the reaction [Isoproterenol results in decreased activity of GUSB protein] (PMID 19294532)
- Betaine inhibits the reaction [Isoproterenol results in increased activity of GUSB protein] (PMID 19294532)
- Betaine inhibits the reaction [Doxorubicin results in increased expression of HMOX1 mRNA] (PMID 37840533)
- Betaine inhibits the reaction [Methomyl results in decreased expression of HMOX1 mRNA] (PMID 39742927)
- Betaine inhibits the reaction [Doxorubicin results in increased expression of IL6 mRNA] (PMID 37840533, 38651543)
- [Methionine co-treated with Betaine co-treated with Choline co-treated with Folic Acid] inhibits the reaction [Carbon Tetrachloride results in increased expression of IL6 mRNA] (PMID 39736447)
- Betaine inhibits the reaction [Methomyl results in increased expression of KEAP1 mRNA] (PMID 39742927)
- Betaine inhibits the reaction [Methomyl results in increased expression of LDHA protein] (PMID 39742927)
- [Methionine co-treated with Betaine co-treated with Choline co-treated with Folic Acid] inhibits the reaction [Carbon Tetrachloride results in increased expression of MMP9 mRNA] (PMID 39736447)
- Betaine inhibits the reaction [Diethylnitrosamine results in increased expression of MYC mRNA] (PMID 19642983)
- Betaine inhibits the reaction [Doxorubicin results in increased expression of NFE2L2 mRNA] (PMID 37840533, 38651543)
- Betaine inhibits the reaction [Doxorubicin results in increased expression of NFE2L2 protein] (PMID 38651543)
- Betaine inhibits the reaction [Methomyl results in decreased expression of NFE2L2 mRNA] (PMID 39742927)
- Betaine inhibits the reaction [Doxorubicin results in increased expression of NLRP3 mRNA] (PMID 37840533, 38651543)
- [Methionine co-treated with Betaine co-treated with Choline co-treated with Folic Acid] inhibits the reaction [Carbon Tetrachloride results in increased expression of NLRP3 mRNA] (PMID 39736447)
- Betaine inhibits the reaction [Methomyl results in decreased expression of NOS2 protein] (PMID 39742927)
- Betaine inhibits the reaction [Doxorubicin results in increased expression of PINK1 protein] (PMID 38651543)
- Betaine inhibits the reaction [Methomyl results in decreased expression of PTGS2 protein] (PMID 39742927)
- Betaine inhibits the reaction [Doxorubicin results in increased expression of RELA protein] (PMID 38651543)
- Betaine inhibits the reaction [Fructose results in decreased activity of RELA protein] (PMID 25559852)
- [Methionine co-treated with Betaine co-treated with Choline co-treated with Folic Acid] inhibits the reaction [Carbon Tetrachloride results in increased expression of RELA protein] (PMID 39736447)
- Betaine promotes the reaction [Isoproterenol results in increased phosphorylation of STAT3 protein] (PMID 25080425)
- Betaine inhibits the reaction [Doxorubicin results in increased expression of TAB1 mRNA] (PMID 37840533, 38651543)
- [Methionine co-treated with Betaine co-treated with Choline co-treated with Folic Acid] inhibits the reaction [Carbon Tetrachloride results in increased expression of TAB1 mRNA] (PMID 39736447)
- Betaine inhibits the reaction [amyloid beta-protein (1-42) results in increased expression of TFRC mRNA] (PMID 38108610)
- Betaine inhibits the reaction [amyloid beta-protein (1-42) results in increased expression of TFRC protein] (PMID 38108610)
- [Methionine co-treated with Betaine co-treated with Choline co-treated with Folic Acid] inhibits the reaction [Carbon Tetrachloride results in increased expression of TIMP1 mRNA] (PMID 39736447)
- Betaine inhibits the reaction [Doxorubicin results in increased expression of TLR4 mRNA] (PMID 37840533)
- [Methionine co-treated with Betaine co-treated with Choline co-treated with Folic Acid] inhibits the reaction [Carbon Tetrachloride results in increased expression of TLR4 mRNA] (PMID 39736447)
- Betaine inhibits the reaction [Doxorubicin results in increased expression of TNF mRNA] (PMID 37840533, 38651543)
- [Methionine co-treated with Betaine co-treated with Choline co-treated with Folic Acid] inhibits the reaction [Carbon Tetrachloride results in increased expression of TNF mRNA] (PMID 39736447)
- Betaine inhibits the reaction [Doxorubicin results in increased phosphorylation of TP53 protein] (PMID 38651543)

Effects on cell and tissue processes:
- [Indomethacin affects amine metabolic process] which results in decreased abundance of Betaine, in Urine (PMID 36868495)
- [Indomethacin affects amine metabolic process] which results in decreased abundance of Betaine, in Serum (PMID 36868495)
- [[Selenium deficiency co-treated with T-2 Toxin] affects amine metabolic process] which results in decreased abundance of Betaine, in Heart (PMID 38796086)
- [Amiodarone affects amino-acid betaine metabolic process] which results in decreased abundance of Betaine, in Liver (PMID 32084307)
- [Amiodarone affects amino-acid betaine metabolic process] which results in decreased abundance of Betaine, in Serum (PMID 32084307)
- [ershiwuwei shanhu affects amino-acid betaine metabolic process] which results in decreased abundance of Betaine, in Liver (PMID 34517062)
- [Ethanol affects amino-acid betaine metabolic process] which results in increased abundance of Betaine, in Serum (PMID 38341112)
- wuji wan formula inhibits the reaction [[Ethanol affects amino-acid betaine metabolic process] which results in increased abundance of Betaine], in Serum (PMID 38341112)
- [methylmercuric chloride affects amino acid biosynthetic process] which affects the abundance of Betaine, in Feces (PMID 31918252)
- [paclobutrazol affects amino acid metabolic process] which results in decreased abundance of Betaine, in Serum (PMID 35298131)
- Betaine inhibits the reaction [Doxorubicin results in increased apoptotic chromosome condensation], in Heart (PMID 38651543)
- [Methionine co-treated with Betaine co-treated with Choline co-treated with Folic Acid] inhibits the reaction [[[Carbon Tetrachloride results in increased detection of oxidative stress] which results in decreased catalase activity] which results in decreased activity of CAT protein], in Liver (PMID 39736447)
- Betaine inhibits the reaction [[amyloid beta-protein (1-42) affects cellular iron ion homeostasis] which results in increased abundance of Iron], in Brain, Synaptosomes (PMID 38108610)
- Betaine affects cellular response to UV-B, in Keratinocytes (PMID 26391144)
- Betaine inhibits the reaction [Doxorubicin results in increased collagen fibril organization], in Kidney (PMID 37840533)
- Betaine inhibits the reaction [Doxorubicin results in increased collagen fibril organization], in Myocardium (PMID 38651543)
- [Methionine co-treated with Betaine co-treated with Choline co-treated with Folic Acid] inhibits the reaction [Carbon Tetrachloride results in increased collagen fibril organization], in Liver (PMID 39736447)
- Betaine inhibits the reaction [[Doxorubicin affects creatinine metabolic process] which results in increased abundance of Creatinine], in Serum (PMID 37840533)
- Betaine inhibits the reaction [[Doxorubicin results in increased detection of oxidative stress] which results in increased abundance of Malondialdehyde], in Kidney (PMID 37840533)
- Betaine inhibits the reaction [[Doxorubicin results in increased detection of oxidative stress] which results in increased abundance of Malondialdehyde], in Serum (PMID 38651543)
- Betaine inhibits the reaction [[Doxorubicin results in increased detection of oxidative stress] which results in increased abundance of Nitrites], in Kidney (PMID 37840533)
- Betaine inhibits the reaction [[Doxorubicin results in increased detection of oxidative stress] which results in increased abundance of Nitrites], in Serum (PMID 38651543)
- [Methionine co-treated with Betaine co-treated with Choline co-treated with Folic Acid] inhibits the reaction [[Carbon Tetrachloride results in increased detection of oxidative stress] which results in decreased abundance of Glutathione], in Liver (PMID 39736447)
- [Methionine co-treated with Betaine co-treated with Choline co-treated with Folic Acid] inhibits the reaction [[Carbon Tetrachloride results in increased detection of oxidative stress] which results in decreased superoxide dismutase activity], in Liver (PMID 39736447)
- [Methionine co-treated with Betaine co-treated with Choline co-treated with Folic Acid] inhibits the reaction [[Carbon Tetrachloride results in increased detection of oxidative stress] which results in increased abundance of Malondialdehyde], in Liver (PMID 39736447)
- [Methionine co-treated with Betaine co-treated with Choline co-treated with Folic Acid] inhibits the reaction [[Carbon Tetrachloride results in increased detection of oxidative stress] which results in increased abundance of Nitrites], in Liver (PMID 39736447)
- Betaine inhibits the reaction [[amyloid beta-protein (1-42) results in increased DNA modification] which results in increased abundance of 8-Hydroxy-2'-Deoxyguanosine], in Brain, Synaptosomes (PMID 38108610)
- Betaine inhibits the reaction [[Cesium-137 results in increased response to gamma radiation] which results in increased DNA modification], in Liver (PMID 30311401)
- Betaine inhibits the reaction [[[Cesium-137 results in increased response to gamma radiation] which results in increased DNA modification] which results in increased abundance of 8-Hydroxy-2'-Deoxyguanosine], in Liver (PMID 30311401)
- Betaine inhibits the reaction [Cadmium Chloride results in decreased glutathione biosynthetic process], in Kidney (PMID 24632105)
- Betaine inhibits the reaction [Fructose results in decreased glutathione biosynthetic process], in Heart (PMID 25559852)
- Betaine inhibits the reaction [[Cesium-137 results in increased response to gamma radiation] which results in decreased glutathione derivative biosynthetic process], in Liver (PMID 30311401)
- Betaine inhibits the reaction [[amyloid beta-protein (1-42) affects glutathione metabolic process] which results in decreased abundance of Glutathione], in Brain, Synaptosomes (PMID 38108610)
- Betaine inhibits the reaction [[Cesium-137 results in increased response to gamma radiation] which results in increased glutathione metabolic process], in Liver (PMID 30311401)
- Betaine inhibits the reaction [[[Cesium-137 results in increased response to gamma radiation] which results in increased glutathione metabolic process] which results in decreased abundance of Glutathione], in Liver (PMID 30311401)
- Betaine inhibits the reaction [Cadmium Chloride results in decreased glutathione peroxidase activity], in Kidney (PMID 24632105)
- Betaine inhibits the reaction [Fructose results in decreased glutathione peroxidase activity], in Heart (PMID 25559852)
- Betaine inhibits the reaction [Doxorubicin results in increased leukocyte migration involved in inflammatory response], in Heart (PMID 38651543)
- [Methionine co-treated with Betaine co-treated with Choline co-treated with Folic Acid] inhibits the reaction [Carbon Tetrachloride results in increased leukocyte migration involved in inflammatory response], in Liver (PMID 39736447)
- Betaine inhibits the reaction [Cadmium Chloride results in increased lipid catabolic process], in Kidney (PMID 24632105)
- [Methionine co-treated with Betaine co-treated with Choline co-treated with Folic Acid] inhibits the reaction [Carbon Tetrachloride results in increased lipid droplet formation], in Liver (PMID 39736447)
- Betaine inhibits the reaction [[amyloid beta-protein (1-42) results in increased lipid oxidation] which results in increased abundance of Malondialdehyde], in Brain, Synaptosomes (PMID 38108610)
- Betaine inhibits the reaction [[Cesium-137 results in increased response to gamma radiation] which results in increased lipid oxidation], in Liver (PMID 30311401)
- Betaine inhibits the reaction [[[Cesium-137 results in increased response to gamma radiation] which results in increased lipid oxidation] which results in increased abundance of Malondialdehyde], in Liver (PMID 30311401)
- Betaine inhibits the reaction [Cytarabine results in increased membrane lipid catabolic process], in Brain (PMID 36419121)
- [Methionine co-treated with Betaine co-treated with Choline co-treated with Folic Acid] inhibits the reaction [Carbon Tetrachloride results in increased necrotic cell death], in Liver (PMID 39736447)
- Betaine inhibits the reaction [Methomyl results in increased negative regulation of glutathione biosynthetic process], in Heart, Lung (PMID 39742927)
- Betaine inhibits the reaction [Cytarabine results in increased negative regulation of mitochondrial membrane potential], in Brain (PMID 36419121)
- Betaine inhibits the reaction [Methomyl results in increased positive regulation of high-density lipoprotein particle clearance], in Blood, Serum (PMID 39742927)
- Betaine inhibits the reaction [Methomyl results in increased positive regulation of inflammatory response], in Heart, Lung (PMID 39742927)
- Betaine inhibits the reaction [Methomyl results in increased positive regulation of lipid catabolic process], in Heart, Lung (PMID 39742927)
- Betaine inhibits the reaction [Methomyl results in increased positive regulation of necrotic cell death], in Heart, Myocardium, Lung (PMID 39742927)
- Betaine inhibits the reaction [Methomyl results in increased positive regulation of triglyceride biosynthetic process], in Blood, Serum (PMID 39742927)
- Betaine inhibits the reaction [[Cesium-137 results in increased response to gamma radiation] which results in increased protein oxidation], in Liver (PMID 30311401)
- Betaine inhibits the reaction [Cytarabine results in increased reactive oxygen species biosynthetic process], in Brain (PMID 36419121)
- Betaine affects regulation of apoptotic process, in Heart Ventricles (PMID 25080425)
- Betaine inhibits the reaction [Methomyl affects regulation of lipid metabolic process], in Heart, Myocardium, Lung (PMID 39742927)
- [Cisplatin affects regulation of metabolic process] which results in decreased abundance of Betaine, in Kidney (PMID 31926187)
- [Cisplatin affects regulation of metabolic process] which results in increased abundance of Betaine, in Urine (PMID 31926187)
- Betaine inhibits the reaction [[Cesium-137 results in increased response to gamma radiation] which results in decreased activity of CAT protein], in Liver (PMID 30311401)
- Betaine inhibits the reaction [[Cesium-137 results in increased response to gamma radiation] which results in increased expression of CASP3 protein], in Liver (PMID 30311401)
- Betaine inhibits the reaction [[Cesium-137 results in increased response to gamma radiation] which results in increased expression of CYP21A1 protein], in Liver (PMID 30311401)
- Betaine inhibits the reaction [Cadmium Chloride results in decreased superoxide dismutase activity], in Kidney (PMID 24632105)
- Betaine inhibits the reaction [Doxorubicin results in decreased superoxide dismutase activity], in Kidney (PMID 37840533)
- Betaine inhibits the reaction [Doxorubicin results in decreased superoxide dismutase activity], in Serum (PMID 38651543)
- [Methionine co-treated with Betaine co-treated with Choline co-treated with Folic Acid] inhibits the reaction [Carbon Tetrachloride results in decreased superoxide dismutase activity], in Liver (PMID 39736447)
- [Choline co-treated with Betaine co-treated with Vitamin B 12 co-treated with Folic Acid] inhibits the reaction [[Dietary Fats co-treated with Dietary Sucrose] results in increased triglyceride biosynthetic process], in Liver (PMID 22648174)
- Betaine inhibits the reaction [[Doxorubicin affects triglyceride metabolic process] which results in increased abundance of Triglycerides], in Serum (PMID 38651543)
- Betaine inhibits the reaction [[Doxorubicin affects urea metabolic process] which results in increased abundance of Urea], in Serum (PMID 37840533)
